Causal activity model. Organism: Danio rerio.

1. activity of men1 [mutant phenotype: PMID 39978610]
   is causally upstream of or within regulation of intestinal epithelial cell development [mutant phenotype: PMID 39978610]

Gene products: men1

Model: Regulation of intestinal epithelial cell development enabled by men1 Drer